Redox potential determines NSPCs fate
Oxidative Stress Sensing and Response in Neural Stem Cell Fate. Inah Hwang, et al. Free Radic Biol Med. ;169:74-83. PMC9594080, F1

Schema for NSPC responses upon redox potential changes. ER: endoplasmic reticulum, NOX: NADPH oxidase, COX: cyclooxygenase, LOX: lipoxygenase, FA oxidation: fatty acid oxidation, PPP: pentose phosphate pathway, GPx: glutathione peroxidase, Trx: thioredoxin, Prx: peroxiredoxin

Candidate Homo sapiens genes, from OCR of the figure and alias matching: LOX, PRX, ATM, MTOR, KEAP1, TP53
